Curated chemical-gene interactions, Comparative Toxicogenomics Database
Organism: Rattus norvegicus

Effects on cell and tissue processes:
- the compound analog results in increased regulation of blood pressure, in Hippocampus (PMID 1874274)

Compound: arecaidine esters (MeSH C015000)
